Relations of Homo sapiens ELK2AP in Comparative Toxicogenomics Database, through Pathway Commons

ELK2AP is affected by benzo[a]pyrene [PMID 30157460]; calcitriol [PMID 26485663]; cisplatin [PMID 27392435]; sodium dodecyl sulfate [PMID 31734321].